Ligand: Dlk2
Organism: Mus musculus
Protein name: Protein delta homolog 2

Receptors in cell-cell communication lists:
- Notch1 (Neurogenic locus notch homolog protein 1): listed by Baccin 2020, Cain 2020, CellTalkDB, ConnectomeDB2025, LIANA mouse consensus, OmniPath ligrecextra, Skelly 2018; inhibition; membrane ligand; curators' verdict: not expressed; PMID 21419176